Relations between molecules in a Homo sapiens pathway from INOH.
The pairs below are inferred automatically from reactions and complexes. Any citations are for those, not for the pair itself. Where INOH names a whole class, such as kinases, every member is listed, tested or not.

- Each of L-Arginino-succinic acid, Fumaric acid, L-arginine is consumed under control of ASL.
- L-Arginino-succinic acid is used to produce Fumaric acid, L-arginine.
- Each of Fumaric acid, L-arginine is used to produce L-Arginino-succinic acid.
- ASL controls production of Fumaric acid, L-Arginino-succinic acid, L-arginine.
- Fumaric acid reacts with L-arginine.

Genes (1): ASL
Small molecules (3): Fumaric acid; L-Arginino-succinic acid; L-arginine

Pathway: L-Arginino-succinic acid = L-Arginine + Fumaric acid ( Arginine and Proline metabolism )